Reaction: acetyl-CoA (MNXM1104266) + a 2-arylethylamine (MNXM734587) = an N-acetyl-2-arylethylamine (MNXM5832) + CoA (MNXM727276)
Not balanced or not checked.

The same reaction in each source database:
- KEGG: Acetyl-CoA + 2-Arylethylamine <=> CoA + N-Acetyl-2-arylethylamine
- MetaCyc: acetyl-CoA + a 2-arylethylamine = coenzyme A + an N-acetyl-2-arylethylamine + H+
- Rhea: a 2-arylethylamine + acetyl-CoA = an N-acetyl-2-arylethylamine + CoA + H(+)

Names: acetyl-CoA:2-arylethylamine N-acetyltransferase; aralkylamine N-acetyltransferase
EC numbers: 2.3.1.87 (aralkylamine N-acetyltransferase)
Source identifiers: KEGG R03760, MetaCyc ARALKYLAMINE-N-ACETYLTRANSFERASE-RXN, Rhea 20497
MetaNetX MNXR148340
